FadP - Ralstonia
Ralstonia, RegPrecise 3

Biological process: Fatty acid degradation
Regulator family: TetR
Regulator type: Transcription factor
Genomes: Cupriavidus taiwanensis (36 genes); Ralstonia eutropha JMP134 (35 genes); Ralstonia metallidurans CH34 (32 genes); Ralstonia solanacearum GMI1000 (30 genes); Ralstonia eutropha H16 (36 genes); Ralstonia pickettii 12J (28 genes)
Most common sites: TTGAACGACCGTGCTA, TAGCACGACCGTTCAC, TAGAACGATCGTTCGG, TAGTACGATCGTTCGA, CTGAACGACCGTTCTT, ACGTACGATCGTGCTA

Regulated gene orthologs, most conserved first:
- fadD2 (Long-chain-fatty-acid--CoA ligase (EC 6.2.1.3)): 6 of 6 genomes (RALTA_A2284, Reut_A0823, Rmet_2635, RSc0780, H16_A2794, Rpic_0727)
- etfD (Electron transfer flavoprotein-ubiquinone oxidoreductase (EC 1.5.5.1)): 6 of 6 genomes (RALTA_A1245, Reut_A1262, Rmet_1146, RSc1567, H16_A1324, Rpic_1986)
- etfB (Electron transfer flavoprotein, beta subunit): 6 of 6 genomes (RALTA_A0795, Reut_A2550, Rmet_0737, RSc0923, H16_A0814, Rpic_0793)
- etfA (Electron transfer flavoprotein alpha subunit): 6 of 6 genomes (RALTA_A0796, Reut_A2549, Rmet_0738, RSc0924, H16_A0815, Rpic_0794)
- acdH2 (Acyl-CoA dehydrogenase (EC 1.3.99.3)): 6 of 6 genomes (RALTA_A0797, Reut_A2548, Rmet_0739, RS04489, H16_A0816, Rpic_0795)
- fadP (Predicted transcriptional regulator for fatty acid degradation FadP, TetR family): 6 of 6 genomes (RALTA_A0402, Reut_A0445, Rmet_0384, RS04423, H16_A0459, Rpic_0347)
- acdH (Acyl-CoA dehydrogenase (EC 1.3.99.3)): 6 of 6 genomes (RALTA_A0403, Reut_A0446, Rmet_0385, RS04422, H16_A0460, Rpic_0348)
- acdB (Enoyl-CoA hydratase (EC 4.2.1.17) / 3,2-trans-enoyl-CoA isomerase (EC 5.3.3.8) / 3-hydroxyacyl-CoA dehydrogenase (EC 1.1.1.35)): 6 of 6 genomes (RALTA_A0404, Reut_A0447, Rmet_0386, RS04421, H16_A0461, Rpic_0349)
- acdA (3-ketoacyl-CoA thiolase (EC 2.3.1.16) @ Acetyl-CoA acetyltransferase (EC 2.3.1.9)): 6 of 6 genomes (RALTA_A0405, Reut_A0448, Rmet_0387, RS04420, H16_A0462, Rpic_0350)
- RSc1772 (Alpha/beta hydrolase fold-3 domain protein): 6 of 6 genomes (RALTA_A1480, Reut_A1419, Rmet_1843, RS02959, H16_A1554, Rpic_1434)
- Rsc1773 (putative 4-hydroxybenzoyl-CoA thioesterase): 6 of 6 genomes (RALTA_A1482, Reut_A1421, Rmet_1841, RS02960, H16_A1556, Rpic_1433)
- fadB (Enoyl-CoA hydratase (EC 4.2.1.17) / Delta(3)-cis-delta(2)-trans-enoyl-CoA isomerase (EC 5.3.3.8) / 3-hydroxyacyl-CoA dehydrogenase (EC 1.1.1.35) / 3-hydroxybutyryl-CoA epimerase (EC 5.1.2.3)): 6 of 6 genomes (RALTA_A1467, Reut_A1405, Rmet_1855, RS02946, H16_A1526, Rpic_1447)
- pncA (Nicotinamidase (EC 3.5.1.19)): 6 of 6 genomes (RALTA_A1468, Reut_A1406, Rmet_1854, RSc1760, H16_A1527, Rpic_1446)
- fadA (3-ketoacyl-CoA thiolase (EC 2.3.1.16)): 6 of 6 genomes (RALTA_A1469, Reut_A1407, Rmet_1853, RS02948, H16_A1528, Rpic_1445)
- paaH1 (3-hydroxybutyryl-CoA dehydrogenase, phenylacetic acid degradation): 6 of 6 genomes (RALTA_A1087, Reut_A1010, Rmet_0974, RSc2013, H16_A1102, Rpic_2168)
- paaG4 (Enoyl-CoA hydratase (EC 4.2.1.17)): 6 of 6 genomes (RALTA_A1086, Reut_A1009, Rmet_0973, RSc2014, H16_A1101, Rpic_2169)
- BPSL1235 (Phosphotransferase enzyme family protein): 6 of 6 genomes (RALTA_A1084, Reut_A1007, Rmet_0972, RS03584, H16_A1099, Rpic_2171)
- fadD1 (Long-chain-fatty-acid--CoA ligase (EC 6.2.1.3)): 6 of 6 genomes (RALTA_A2744, Reut_A2994, Rmet_3148, RSc2857, H16_A3288, Rpic_3104)
- RSc2046 (conserved hypothetical protein, DUF1178): 6 of 6 genomes (RALTA_A1050, Reut_A0977, Rmet_0943, RS03611, H16_A1066, Rpic_2198)
- acdQ (Acyl-CoA dehydrogenase (EC 1.3.99.-)): 6 of 6 genomes (RALTA_A1051, Reut_A0978, Rmet_0944, RS03610, H16_A1067, Rpic_2197)
- acdP (acyl-CoA dehydrogenase domain protein): 6 of 6 genomes (RALTA_A1052, Reut_A0979, Rmet_0945, RS03609, H16_A1068, Rpic_2196)
- maoC (Putative (R)-specific enoyl-CoA hydratase, MaoC- like): 6 of 6 genomes (RALTA_A1053, Reut_A0980, Rmet_0946, RS03608, H16_A1069, Rpic_2195)
- echI (MaoC domain protein dehydratase): 6 of 6 genomes (RALTA_A1054, Reut_A0981, Rmet_0947, RS03607, H16_A1070, Rpic_2194)
- bktB (3-ketoacyl-CoA thiolase (EC 2.3.1.16)): 6 of 6 genomes (RALTA_A1359, Reut_A1353, Rmet_1362, RSc1637, H16_A1445, Rpic_1910)
- RSc1638 (hypothetical protein): 6 of 6 genomes (RALTA_A1360, Reut_A1354, Rmet_1363, RS04012, H16_A1446, Rpic_1909)
- alkK (Medium-chain-fatty-acid-CoA ligase): 6 of 6 genomes (RALTA_A1460, Reut_A1398, Rmet_1863, RSc1749, H16_A1519, Rpic_1455)
- echH (Enoyl-CoA hydratase (EC 4.2.1.17)): 5 of 6 genomes (RALTA_A0407, Reut_A0450, Rmet_0389, RS04419, H16_A0464)
- BPSL1236 (Putative phosphoglycerate mutase): 5 of 6 genomes (RALTA_A1085, Reut_A1008, RS03583, H16_A1100, Rpic_2170)
- degV (conserved hypothetical protein, DegV family): 4 of 6 genomes (RALTA_A0406, Reut_A0449, Rmet_0388, H16_A0463)
- h16_A1555 (conserved hypothetical protein, UPF0065): 4 of 6 genomes (RALTA_A1481, Reut_A1420, Rmet_1842, H16_A1555)
- acdH3 (Acyl-CoA dehydrogenase (EC 1.3.99.3)): 4 of 6 genomes (RALTA_A1471, Reut_A1408, RS02949, H16_A1530)
- acsA (Acetyl-coenzyme A synthetase (EC 6.2.1.1)): 4 of 6 genomes (RALTA_A1174, Reut_A1097, Rmet_1061, H16_A1197)
- nppD (2-nitropropane dioxygenase NPD): 4 of 6 genomes (RALTA_A0233, Reut_A0268, Rmet_0222, H16_A0293)
- liuR (Predicted transcriptional regulator LiuR of leucine degradation pathway, MerR family): 4 of 6 genomes (RALTA_A0108, Reut_A0133, Rmet_0102, H16_A0165)
- Rmet_0145 (TesB-like acyl-CoA thioesterase 2): 3 of 6 genomes (RALTA_A0160, Reut_A0190, H16_A0217)
- paaI (phenylacetic acid degradation protein PaaI): 2 of 6 genomes (RALTA_A1470, H16_A1529)
- Rsc1774 (GCN5-related N-acetyltransferase): 2 of 6 genomes (RS02961, Rpic_1432)
